Organism: Bacillus subtilis 168
Source: SubtiWiki

Genes in order:
1. zapA (BSU_28610): Z-ring-associated protein, member of the divisome
2. yshB (BSU_28600): unknown
3. polX (BSU_28590): DNA polymerase X
4. mutSB
5. yshE (BSU_28570): unknown

Operon: zapA to yshE operon
